EC 4.1.99.18: cyclic pyranopterin phosphate synthase (BRENDA)
Class: Lyases > Carbon-carbon lyases > Other carbon-carbon lyases
transferred to EC 4.1.99.22 and EC 4.6.1.17
Synonyms: MoaA, MoaC, MOCS1A, molybdenum cofactor biosynthesis protein 1